Reaction catalysed:
- L-cysteinyl-[protein] + hexadecanoyl-CoA = S-hexadecanoyl-L-cysteinyl-[protein] + CoA
Rhea reactions: L-cysteinyl-[protein] + hexadecanoyl-CoA = S-hexadecanoyl-L-cysteinyl-[protein] + CoA (RHEA:36683)
Cofactors recorded on its proteins: Mg(2+) (9), Mn(2+) (9)

Swiss-Prot proteins (236 in 39 organisms):
- Acomys cahirinus (Cairo spiny mouse): GLUL (Q9QY94)
- Arabidopsis thaliana (Mouse-ear cress): PAT05 (Q9M306), PAT10 (Q7XA86), PAT01 (B3DN87), PAT04 (Q9M1K5), PAT14 (Q8VYP5), PAT12 (Q5M757), PAT18 (Q9M115), PAT19 (Q8L5Y5), PAT13 (Q94C49), PAT08 (Q9SB58), PAT15 (Q500Z2), PAT03 (Q5PNZ1), PAT24 (Q52T38), PAT06 (Q9FLM3), PAT09 (Q8VYS8), PAT22 (Q9C533), PAT23 (Q3EC11), PAT21 (Q6DR03), PAT02 (O80685), PAT17 (Q3EBC2), PAT16 (Q93VV0), PAT11 (Q9LIH7), PAT20 (Q9LIE4), PAT07 (Q0WQK2)
- Aspergillus fumigatus (strain ATCC MYA-4609 / CBS 101355 / FGSC A1100 / Af293) (Neosartorya fumigata): akr1 (Q4X251), erf2 (Q4WWN2), pfa3 (Q4WZL8), pfa4 (Q4WC37), pfa5 (Q4WUK1), swf1 (Q4WN54)
- Aspergillus nidulans (strain FGSC A4 / ATCC 38163 / CBS 112.46 / NRRL 194 / M139) (Emericella nidulans): akr1 (Q5B0V6), erf2 (Q5B3W7), pfa3 (C8VCL4), pfa4 (Q5BD15), pfa5 (Q5B433), swf1 (Q5BC23)
- Aspergillus oryzae (strain ATCC 42149 / RIB 40) (Yellow koji mold): akr1 (Q7Z8U2)
- Bos taurus (Bovine): GLUL (P15103), ZDHHC16 (Q58CU4), ZDHHC20 (Q0VC89), ZDHHC21 (A2VDT6), ZDHHC4 (Q58DT3), ZDHHC5 (E1BLT8), ZDHHC6 (Q2HJ95), ZDHHC9 (Q58DA8)
- Caenorhabditis elegans: spe-10 (Q5FC64)
- Candida albicans (strain SC5314 / ATCC MYA-2876) (Yeast): AKR1 (Q5AL27), ERF2 (Q59QL0), PFA3 (Q5ADN9), PFA4 (Q5AGV7), PFA5 (Q59NR8), SWF1 (Q5A861)
- Candida glabrata (strain ATCC 2001 / BCRC 20586 / JCM 3761 / NBRC 0622 / NRRL Y-65 / CBS 138) (Yeast) (Nakaseomyces glabratus): AKR1 (Q6FJ70), ERF2 (Q6FSS4), PFA3 (Q6FW70), PFA4 (Q6FVE6), PFA5 (Q6FMP5), SWF1 (Q6FXC6)
- Canis lupus familiaris (Dog) (Canis familiaris): GLUL (Q8HZM5), ZDHHC5 (Q2THW9), ZDHHC8 (Q2THW8)
- Cricetulus griseus (Chinese hamster) (Cricetulus barabensis griseus): GLUL (P04773)
- Cryptococcus deneoformans (strain B-3501A) (Cryptococcus neoformans var. neoformans serotype D): AKR1 (P0CS67), PFA4 (P0CS69)
- Cryptococcus deneoformans (strain JEC21 / ATCC MYA-565) (Cryptococcus neoformans var. neoformans serotype D): AKR1 (P0CS66), PFA4 (P0CS68)
- Cryptococcus neoformans (strain H99 / ATCC 208821 / CBS 10515 / FGSC 9487) (Cryptococcus neoformans var. grubii serotype A): PFA4 (J9VJ99)
- Danio rerio (Zebrafish) (Brachydanio rerio): zdhhc3a (F1RE57), zdhhc5a (Q2THW0), zdhhc5b (E7FBS9), zdhhc12a (B0S5D5), zdhhc12b (E7F021), zdhhc16a (B8A4F0), zdhhc16b (A0A0R4IF99), zdhhc18a (E7FH11), zdhhc18b (Q7ZVN4), zdhhc20a (F1Q7H8), zdhhc20b (E7F587), zdhhc23a (F1QHM7), zdhhc23b (F1QX91), zdhhc11 (E7EZI4), zdhhc14 (E9QCD3), zdhhc17 (A5WVX9), zdhhc21 (B1H1H3), zdhhc22 (X1WBB5), zdhhc24 (F1QGD2), zdhhc8b (A2CEX1), zdhhc1 (E7F4Z4), zdhhc2 (Q5BLG4), zdhhc4 (F1QAM1), zdhhc6 (E7F6D7), zdhhc7 (Q6DHI1), zdhhc9 (F1R013), zdhhc15a (A0A0R4IDP3), zdhhc15b (F1QXD3)
- Debaryomyces hansenii (strain ATCC 36239 / CBS 767 / BCRC 21394 / JCM 1990 / NBRC 0083 / IGC 2968) (Yeast) (Torulaspora hansenii): AKR1 (Q6BP80), ERF2 (Q6BHT4), PFA3 (Q6BMV2), PFA4 (Q6BLY8), PFA5 (Q6BP97), SWF1 (Q6BP23)
- Dictyostelium discoideum (Social amoeba): DDB_G0276997 (Q550R7), DDB_G0274739 (Q86A83), DDB_G0273477 (Q557H5), DDB_G0274251 (Q555N7), DDB_G0275097 (Q554E7), DDB_G0275149 (Q8T2Q0), DDB_G0276017 (Q552M6), DDB_G0280329 (Q54VH7)
- Drosophila melanogaster (Fruit fly): app (A2VEY9), Hip14 (Q9VUW9), GABPI (Q9VQK9), Zdhhc8 (Q9W345)
- Eremothecium gossypii (strain ATCC 10895 / CBS 109.51 / FGSC 9923 / NRRL Y-1056) (Yeast) (Ashbya gossypii): AKR1 (Q755Y0), ERF2 (Q750R7), PFA3 (Q75AW7), PFA4 (Q75CB4), PFA5 (Q75D19), SWF1 (Q74ZZ2)
- Gibberella zeae (strain ATCC MYA-4620 / CBS 123657 / FGSC 9075 / NRRL 31084 / PH-1) (Wheat head blight fungus) (Fusarium graminearum): AKR1 (Q4I8B6), ERF2 (Q4I2M7), PFA3 (Q4IA62), PFA4 (Q4IMZ7), PFA5 (Q4I1J3)
- Homo sapiens (Human): GLUL (P15104), ZDHHC11 (Q9H8X9), ZDHHC12 (Q96GR4), ZDHHC13 (Q8IUH4), ZDHHC14 (Q8IZN3), ZDHHC15 (Q96MV8), ZDHHC16 (Q969W1), ZDHHC17 (Q8IUH5), ZDHHC18 (Q9NUE0), ZDHHC19 (Q8WVZ1), ZDHHC20 (Q5W0Z9), ZDHHC21 (Q8IVQ6), ZDHHC22 (Q8N966), ZDHHC23 (Q8IYP9), ZDHHC24 (Q6UX98), ZDHHC1 (Q8WTX9), ZDHHC2 (Q9UIJ5), ZDHHC3 (Q9NYG2), ZDHHC4 (Q9NPG8), ZDHHC5 (Q9C0B5), ZDHHC6 (Q9H6R6), ZDHHC7 (Q9NXF8), ZDHHC8 (Q9ULC8), ZDHHC9 (Q9Y397), ZDHHC11B (P0C7U3)
- Kluyveromyces lactis (strain ATCC 8585 / CBS 2359 / DSM 70799 / NBRC 1267 / NRRL Y-1140 / WM37) (Yeast) (Candida sphaerica): AKR1 (Q875M2), ERF2 (Q6CQB5), PFA3 (Q6CPU8), PFA4 (Q6CUB5), PFA5 (Q6CRV3), SWF1 (Q6CJC5)
- Lachancea kluyveri (strain ATCC 58438 / CBS 3082 / BCRC 21498 / NBRC 1685 / JCM 7257 / NCYC 543 / NRRL Y-12651) (Yeast) (Saccharomyces kluyveri): AKR1 (Q875S9)
- Macaca fascicularis (Crab-eating macaque) (Cynomolgus monkey): GLUL (Q4R7U3), ZDHHC13 (Q4R690), ZDHHC16 (Q4R7E2)
- Mortierella alpina (Oleaginous fungus) (Mortierella renispora): Q9UVH3
- Mus musculus (Mouse): Glul (P15105), Zdhhc11 (Q14AK4), Zdhhc12 (Q8VC90), Zdhhc13 (Q9CWU2), Zdhhc14 (Q8BQQ1), Zdhhc15 (Q8BGJ0), Zdhhc16 (Q9ESG8), Zdhhc17 (Q80TN5), Zdhhc18 (Q5Y5T2), Zdhhc19 (Q810M5), Zdhhc20 (Q5Y5T1), Zdhhc21 (Q9D270), Zdhhc22 (A0PK84), Zdhhc23 (Q5Y5T3), Zdhhc24 (Q6IR37), Zdhhc1 (Q8R0N9), Zdhhc2 (P59267), Zdhhc3 (Q8R173), Zdhhc4 (Q9D6H5), Zdhhc5 (Q8VDZ4), Zdhhc6 (Q9CPV7), Zdhhc7 (Q91WU6), Zdhhc8 (Q5Y5T5), Zdhhc9 (P59268)
- Mycosarcoma maydis (Corn smut fungus) (Ustilago maydis): AKR1 (Q4P6L3), PFA4 (Q4PE27)
- Naumovozyma castellii (Yeast) (Saccharomyces castellii): AKR1 (Q876A6)
- Neurospora crassa (strain ATCC 24698 / 74-OR23-1A / CBS 708.71 / DSM 1257 / FGSC 987): ptr-1 (Q7S3M5), ptr-2 (Q7SFL7), ptr-3 (Q7S7C5), ptr-4 (Q7SCY6), swf-1 (Q7RWM9)
- Oryza sativa subsp. japonica (Rice): DHHC9 (Q10L01)
- Pan troglodytes (Chimpanzee): ZDHHC5 (Q2THX1), ZDHHC8 (Q2THX0)
- Pongo abelii (Sumatran orangutan) (Pongo pygmaeus abelii): ZDHHC13 (Q5NVB9), ZDHHC21 (Q5RB84), ZDHHC5 (Q5R838), ZDHHC6 (Q5REH2), ZDHHC9 (Q5R5J8)
- Rattus norvegicus (Rat): Glul (P09606), Zdhhc12 (Q6DGF5), Zdhhc15 (Q2TGJ4), Zdhhc17 (E9PTT0), Zdhhc18 (Q2TGJ1), Zdhhc22 (Q2TGI8), Zdhhc23 (Q76IC6), Zdhhc24 (Q2TGI5), Zdhhc2 (Q9JKR5), Zdhhc3 (Q2TGK3), Zdhhc4 (Q5FVR1), Zdhhc5 (Q2THW7), Zdhhc7 (Q923G5)
- Saccharomyces cerevisiae (strain ATCC 204508 / S288c) (Baker's yeast): AKR1 (P39010), AKR2 (Q12013), ERF2 (Q06551), PFA3 (P42836), PFA4 (Q12006), PFA5 (Q03289), SWF1 (Q04629)
- Saccharomyces uvarum (strain ATCC 76518 / CBS 7001 / CLIB 283 / NBRC 10550 / MCYC 623 / NCYC 2669 / NRRL Y-11845) (Yeast) (Saccharomyces bayanus var. uvarum): AKR1 (Q876L5), AKR2 (Q876L4)
- Schizosaccharomyces pombe (strain 972 / ATCC 24843) (Fission yeast): akr1 (Q09701), erf2 (O74384), pfa3 (O14345), pfa-5 (Q9C0W9), swf1 (O60069)
- Sus scrofa (Pig): GLUL (P46410)
- Xenopus laevis (African clawed frog): zdhhc15 (Q5FWL7)
- Yarrowia lipolytica (strain CLIB 122 / E 150) (Yeast) (Candida lipolytica): AKR1 (Q6C520), ERF2 (Q6C890), PFA3 (Q6C4W5), PFA4 (Q6C7Q0), PFA5 (Q6C7D1), SWF1 (Q6CG20)

This is EC 2.3.1.225, protein S-acyltransferase.
Other names: DHHC palmitoyl transferase; G-protein palmitoyltransferase; S-protein acyltransferase
Class: Transferases (EC 2.-.-.-) > Acyltransferases (EC 2.3.-.-) > Transferring groups other than amino-acyl groups (EC 2.3.1.-)
Comments:
- The enzyme catalyzes the post-translational protein palmitoylation that plays a role in protein-membrane interactions, protein trafficking, and enzyme activity.
- Palmitoylation increases the hydrophobicity of proteins or protein domains and contributes to their membrane association.
